# GDP-mannose transporter
KEGG ortholog K15356
Symbol: GONST1_2, VRG4

## Functional classification
* KEGG Orthology (KO) > Brite Hierarchies > Protein families: signaling and cellular processes > Transporters
* Transporters > Other transporters > Electrochemical potential-driven transporters

## Genes in model organisms
* Saccharomyces cerevisiae (budding yeast): HVG1, VRG4
* Arabidopsis thaliana (thale cress): GONST2, GONST1
* Schizosaccharomyces pombe (fission yeast): vrg4
* Oryza sativa japonica (Japanese rice): 107275930, 4344457

## Cross-references
* GO: 0005458
* TC: 2.A.7.13

## References
* Dean N et al. The VRG4 gene is required for GDP-mannose transport into the lumen of the Golgi in the yeast, Saccharomyces cerevisiae. J Biol Chem 272:31908-14 (1997) PMID:9395539
* Baldwin TC et al. Identification and characterization of GONST1, a golgi-localized GDP-mannose transporter in Arabidopsis. Plant Cell 13:2283-95 (2001) doi:10.1105/tpc.010247
